# Disabled homolog 2 (gene DAB2, UniProt P98078, HMDBP14539); also called Adaptor molecule disabled-2, Differentially expressed in ovarian carcinoma 2, Mitogen-responsive phosphoprotein, DOC-2

Organism: Mus musculus
Specific function: Adapter protein that functions as clathrin-associated sorting protein (CLASP) required for clathrin-mediated endocytosis of selected cargo proteins. Can bind and assemble clathrin, and binds simultaneously to phosphatidylinositol 4,5-bisphosphate (PtdIns(4,5)P2) and cargos containing non-phosphorylated NPXY internalization motifs, such as the LDL receptor, to recruit them to clathrin-coated pits. Can function in clathrin-mediated endocytosis independently of the AP-2 complex. Involved in endocytosis of integrin beta-1; this function seems to redundant with the AP-2 complex and seems to require DAB2 binding to endocytosis accessory EH domain-containing proteins such as EPS15, EPS15L1 and ITSN1. Involved in endocytosis of cystic fibrosis transmembrane conductance regulator/CFTR. Isoform p96 is involved in endocytosis of megalin/LRP2 lipoprotein receptor during embryonal development. Required for recycling of the TGF-beta receptor. Isoform p67 is not involved in LDL receptor endocytosis. Involved in CFTR trafficking to the late endosome. Involved in several receptor-mediated signaling pathways. Involved in TGF-beta receptor signaling and facilitates phosphorylation of the signal transducer SMAD2. Mediates TFG-beta-stimulated JNK activation. May inhibit the canoniocal Wnt/beta-catenin signaling pathway by stabilizing the beta-catenin destruction complex through a competing association with axin preventing its dephosphorylation through protein phosphatase 1 (PP1). Sequesters LRP6 towards clathrin-mediated endocytosis, leading to inhibition of Wnt/beta-catenin signaling. May activate non-canonical Wnt signaling. In cell surface growth factor/Ras signaling pathways proposed to inhibit ERK activation by interrupting the binding of GRB2 to SOS1 and to inhibit SRC by preventing its activating phosphorylation at 'Tyr-419'. Proposed to be involved in modulation of androgen receptor (AR) signaling mediated by SRC activation; seems to compete with AR for interaction with SRC. Plays a role in the CSF-1 signal transduction pathway. Plays a role in cellular differentiation. Involved in cell positioning and formation of visceral endoderm (VE) during embryogenesis and proposed to be required in the VE to respond to Nodal signaling coming from the epiblast. Required for the epithelial to mesenchymal transition, a process necessary for proper embryonic development. May be involved in myeloid cell differentiation and can induce macrophage adhesion and spreading. Isoform p67 may be involved in transcriptional regulation. May act as a tumor suppressor.
Domains: PID (PF00640)

## Associated metabolites
TGF-beta

## Pathways
Endocytosis (map04144)

## Gene Ontology
Biological process: apoptotic process; in utero embryonic development; negative regulation of transcription from RNA polymerase II promoter; negative regulation of cell growth; cellular response to transforming growth factor beta stimulus; negative regulation of apoptotic process; positive regulation of receptor internalization; response to steroid hormone stimulus; negative regulation of protein binding; positive regulation of transcription from RNA polymerase II promoter; excretion; protein transport; negative regulation of neuron projection development; negative regulation of ERK1 and ERK2 cascade; receptor-mediated endocytosis; positive regulation of cell migration; positive regulation of protein phosphorylation; endoderm development; positive regulation of proteasomal ubiquitin-dependent protein catabolic process; activation of JUN kinase activity; positive regulation of cell adhesion; cellular response to epidermal growth factor stimulus; myeloid cell differentiation; positive regulation of early endosome to late endosome transport; positive regulation of receptor recycling; Wnt receptor signaling pathway; pinocytosis; negative regulation of epithelial cell proliferation; negative regulation of canonical Wnt receptor signaling pathway; negative regulation of androgen receptor signaling pathway; positive regulation of substrate adhesion-dependent cell spreading; negative regulation of protein localization to plasma membrane; positive regulation of transcription elongation from RNA polymerase II promoter; positive regulation of epithelial to mesenchymal transition; positive regulation of integrin-mediated signaling pathway; positive regulation of endocytosis; positive regulation of pathway-restricted SMAD protein phosphorylation; positive regulation of SMAD protein signal transduction; positive regulation of transforming growth factor beta receptor signaling pathway; negative regulation of extrinsic apoptotic signaling pathway; positive regulation of Wnt signaling pathway, planar cell polarity pathway; positive regulation of aldosterone biosynthetic process; positive regulation of aldosterone secretion; cell morphogenesis involved in differentiation; clathrin coat assembly; hematopoietic stem cell proliferation; positive regulation of clathrin-dependent endocytosis; regulation of Rho-dependent protein serine/threonine kinase activity; leading edge cell differentiation
Cellular component: cytoplasm; plasma membrane; nucleus; perinuclear region of cytoplasm; apical plasma membrane; intracellular membrane-bounded organelle; clathrin-coated vesicle; coated pit; fibrillar center; clathrin coat of coated pit; clathrin-coated vesicle membrane
Molecular function: phosphatidylinositol binding; phosphatidylinositol-4,5-bisphosphate binding; protein C-terminus binding; low-density lipoprotein particle receptor binding; integrin binding; clathrin binding; clathrin adaptor activity; SMAD binding; AP-2 adaptor complex binding; cargo receptor activity

## References
PMID 15489334, PMID 15592455, PMID 16141072, PMID 21183079, PMID 19144319, PMID 9569023, PMID 14596919, PMID 16984970, PMID 7775479, PMID 11368898, PMID 11104669, PMID 11247302, PMID 11906161, PMID 11823414, PMID 11927540, PMID 12234931, PMID 12877983, PMID 12606711, PMID 15596140, PMID 15734730, PMID 15894542, PMID 16263760, PMID 16870701, PMID 19581931, PMID 22323290, PMID 22648170, PMID 12826668